RRAS: pathway-derived functional interactions
Reactome functional interaction network. Organism: Homo sapiens.

- RRAS acts on [activation, catalysis] RAF1.
- RRAS acts on [catalysis] ARAF, BRAF.
- RRAS is acted on by [activation, catalysis] FYN, PTK2, SOS1.
- RRAS is acted on by [activation] EFNB1, EFNB2, EFNB3, EPHB2, GRB2, SRC, YES1.
- RRAS is acted on by [catalysis] FES, MET, NRP1, PLXNA1, PLXNA2, PLXNA3, PLXNA4, PLXNB1, PTK2B, RAC1, RND1, SEMA3A, SEMA4D, SOS2.